Lipid IV(A) biosynthesis in Vibrio cholerae serotype O1 (strain ATCC 39541 / Classical Ogawa 395 / O395)

Class: Glycolipid biosynthesis

Sub-pathway: lipid IV(A) from (3R)-3-hydroxytetradecanoyl-[acyl-carrier-protein] and UDP-N-acetyl-alpha-D-glucosamine
Step 1 of 6: Acyl-[acyl-carrier-protein]--UDP-N-acetylglucosamine O-acyltransferase, gene lpxA (VC0395_A1839), UniProt A5F628, EC 2.3.1.129
  a (3R)-hydroxyacyl-[ACP] + UDP-N-acetyl-alpha-D-glucosamine = a UDP-3-O-[(3R)-3-hydroxyacyl]-N-acetyl-alpha-D-glucosamine + holo-[ACP] [RHEA:67812]
  Location: Cytoplasm
  Function: Involved in the biosynthesis of lipid A, a phosphorylated glycolipid that anchors the lipopolysaccharide to the outer membrane of the cell.
  Evidence for the pathway: by sequence model
Step 2 of 6: UDP-3-O-acyl-N-acetylglucosamine deacetylase, gene lpxC (VC0395_A1974), UniProt A5F5P3, EC 3.5.1.108
  a UDP-3-O-[(3R)-3-hydroxyacyl]-N-acetyl-alpha-D-glucosamine + H2O = a UDP-3-O-[(3R)-3-hydroxyacyl]-alpha-D-glucosamine + acetate [RHEA:67816]
  Cofactors: Zn(2+)
  Evidence for the pathway: by sequence model
Step 4 of 6: UDP-2,3-diacylglucosamine hydrolase, gene lpxH (VC0395_A1441), UniProt A5F743, EC 3.6.1.54
  UDP-2-N,3-O-bis[(3R)-3-hydroxytetradecanoyl]-alpha-D-glucosamine + H2O = 2-N,3-O-bis[(3R)-3-hydroxytetradecanoyl]-alpha-D-glucosaminyl 1-phosphate + UMP + 2 H(+) [RHEA:25213]
  Cofactors: Mn(2+)
  Location: Cell inner membrane; Peripheral membrane protein; Cytoplasmic side
  Function: Hydrolyzes the pyrophosphate bond of UDP-2,3-diacylglucosamine to yield 2,3-diacylglucosamine 1-phosphate (lipid X) and UMP by catalyzing the attack of water at the alpha-P atom. Involved in the biosynthesis of lipid A, a phosphorylated glycolipid that anchors the lipopolysaccharide to the outer membrane of the cell.
  Evidence for the pathway: by sequence model
Step 6 of 6: Tetraacyldisaccharide 4'-kinase, gene lpxK (VC0395_A1468), UniProt A5F728, EC 2.7.1.130
  a lipid A disaccharide + ATP = a lipid IVA + ADP + H(+) [RHEA:67840]
  Evidence for the pathway: by sequence model
